Caption: Determination of the genes downstream of the PLD pathway. Among the 861 genes that showed transcript level changes in response to 4°C versus 22°C or in response to 4°Cethanol versus 4°CterButOH, 93 showed transcript level changes in response to both 4°C versus 22°C and to 4°Cethanol versus 4°CterButOH. These genes are potentially cold regulated via the PLD pathway. Of these 93 genes, 20 were down-regulated by the cold treatment, while 73 were up-regulated.
Paper: The Cold-Induced Early Activation of Phospholipase C and D Pathways Determines the Response of Two Distinct Clusters of Genes in Arabidopsis Cell Suspensions. Chantal Vergnolle, et al. Plant Physiol. 2005 Nov;139(3):1217-1233. PMC1283760, Figure 4
Pathway figure: Determination of the genes downstream of the PLD pathway
